# CHRNA2-CHRNB4 complex

Organism: Homo sapiens
Source: CORUM
Cell line: Thalamus
Purification: biophysical
Reference: PMID 8906617

Subunits (2):
- CHRNB4 (cholinergic receptor nicotinic beta 4 subunit): Neuronal acetylcholine receptor subunit beta-4
- CHRNA2 (cholinergic receptor nicotinic alpha 2 subunit): Neuronal acetylcholine receptor subunit alpha-2

Synonyms: nAChR complex (alpha2, beta4)
Functions: synaptic transmission, cholinergic; neuromuscular synaptic transmission; response to nicotine
Drugs: The five antagonists tested in the HEK293-alpha4beta2–24 (CHRNA4-CHRNB2) cell line displayed the following rank order: mecamylamine>fluoxetine>chlorpromazine>GTS-21>dihydro-beta-erythroidine (PMID: 12172706).
